Relations between molecules in a Homo sapiens pathway from PANTHER.
Pathway Commons derived these pairs by rule from the database's reactions. Any PMIDs belong to those reactions, and may not test the pair.

1-phosphatidyl-1D-myo-inositol 3,4,5-trisphosphate affects PDPK1 [PMID 17373657, 17988211, 18226095].
ATM changes the state of CHEK2 [PMID 9836640, 10097108, 10435585, 10744722, 10973490, 11025670 and 207 more]; TP53 [PMID 1406679, 8327466, 9363941, 9372954, 9733514, 9733515 and 476 more].
ATR changes the state of CHEK2 [PMID 10744722, 10973490, 11025670, 11085506, 11096068, 11390408 and 199 more]; TP53 [PMID 1406679, 8327466, 9363941, 9733514, 9733515, 9744860 and 394 more].
EP300 changes the state of TP53 [PMID 12859901, 16024799, 17940011, 18485870, 19011621, 20228809 and 1 more]; TP63; TP73 [PMID 10648616, 11804596, 15175157, 15184504, 16998810].
Each of GADD45A, GADD45B, GADD45G, GTSE1, SFN changes the state of CCNB1, CDC25C, CDK1, CDK2.
Each of HMGB1, SUMO1, SUMO2, SUMO3 changes the state of TP53, TP63, TP73.
PDPK1 changes the state of AKT1 [PMID 7637810, 8524413, 8617294, 8978681, 9065430, 9094314 and 1405 more]; AKT2 [PMID 7637810, 8524413, 8978681, 9065430, 9094314, 9109420 and 33 more]; AKT3 [PMID 7637810, 9512493, 9736715, 10208883, 11406365, 12167717 and 22 more].
PML changes the state of TP53 [PMID 23431171]; TP63 [PMID 16007146, 20559324, 20613985]; TP73.
SIRT1 changes the state of TP53 [PMID 18446786, 18681908, 20068143, 20844277, 23257246, 24451382 and 6 more]; TP63; TP73 [PMID 10648616, 11804596, 15175157, 15184504, 16998810].
WRN changes the state of TP53 [PMID 9733514, 9733515, 9843217, 9925639, 10435622, 11546806 and 4 more]; TP63, TP73.
AKT1 controls phosphorylation of MDM2 [PMID 11504915, 11715018, 11850850, 11923280, 11960368, 11983168 and 57 more]; MDM4 [PMID 15788536, 16163388, 16227609, 16511560, 16511572, 16943424 and 18 more].
Each of AKT2, AKT3 controls phosphorylation of MDM2 [PMID 11504915, 11715018, 15169778, 15527798, 19286999, 19756449 and 2 more]; MDM4.
ATM controls phosphorylation of CHEK2 [PMID 9836640, 10097108, 10435585, 10744722, 10973490, 11025670 and 203 more]; MDM2 [PMID 10611322, 11331603, 12383858, 14654783, 17936559, 19816404 and 14 more]; MDM4 [PMID 15788536, 16163388, 19432880, 19808970, 22120712, 23277204 and 5 more]; TP53 [PMID 1406679, 8327466, 9363941, 9372954, 9733514, 9733515 and 475 more]; TP63 [PMID 18769144, 20023394]; TP73.
ATR controls phosphorylation of CHEK2 [PMID 10744722, 10973490, 11025670, 11085506, 11096068, 11390408 and 198 more]; MDM2 [PMID 14654783, 19816404, 20708156, 21986495, 24275569]; MDM4, TP63, TP73; TP53 [PMID 1406679, 8327466, 9363941, 9733514, 9733515, 9744860 and 393 more].
CHEK2 controls phosphorylation of TP53 [PMID 1406679, 8327466, 9254608, 9315650, 9363941, 9571186 and 428 more]; TP63, TP73.
PDPK1 controls phosphorylation of AKT1 [PMID 7637810, 8524413, 8617294, 8978681, 9065430, 9094314 and 1399 more]; AKT2 [PMID 8524413, 8978681, 9065430, 9094314, 9109420, 9228007 and 27 more]; AKT3 [PMID 9512493, 10208883, 11406365, 12169433, 15456405, 15734146 and 16 more].
PPP2CA controls phosphorylation of TP53, TP63, TP73.
Each of CDKN2A, CDKN2D controls expression of MDM2, MDM4.
1-phosphatidyl-1D-myo-inositol 3,4,5-trisphosphate is consumed under control of PIK3C2A, PIK3C2B, PIK3C2G, PIK3C3, PIK3CG, PIK3R1, PIK3R2, PIK3R3, PIK3R5, TPTE; PIK3CA, PIK3CB, PIK3CD [PMID 15653324, 15734146, 16307172, 17373657, 17641274, 18226095 and 1 more]; PTEN [PMID 9593664, 15653324, 15734146, 16307172, 17373657, 17641274 and 2 more].
1-phosphatidyl-1D-myo-inositol 3,4,5-trisphosphate is used to produce 1-phosphatidyl-1D-myo-inositol 4,5-bisphosphate [PMID 15653324, 15734146, 16307172, 16899554, 17364197, 17373657 and 6 more].
Each of PIK3C2A, PIK3C2B, PIK3C2G, PIK3C3, PIK3CG, PIK3R1, PIK3R2, PIK3R3, PIK3R5, TPTE controls production of 1-phosphatidyl-1D-myo-inositol 4,5-bisphosphate.
Each of PIK3CA, PIK3CB, PIK3CD controls production of 1-phosphatidyl-1D-myo-inositol 4,5-bisphosphate [PMID 15653324, 15734146, 16307172, 17373657, 17641274, 18226095 and 1 more].
PTEN controls production of 1-phosphatidyl-1D-myo-inositol 4,5-bisphosphate [PMID 9593664, 15653324, 15734146, 16307172, 17373657, 17641274 and 2 more].
Found in complexes with one another: CCNB1, CDC25C, CDK2.
Found in complexes with one another: CCNE1, CDK2, CDKN1A [PMID 7903056, 8560263, 14681455, 15838514, 17409098].
Found in complexes with one another: CCNA2, CDK2 [PMID 8475101, 12006500, 14681455, 16009130].
Found in complexes with one another: CCNB1, CDC25C, CDK1 [PMID 7903056, 8070405, 10716937, 11331587, 12006500, 12124778 and 3 more].
Found in complexes with one another: GADD45A, GTSE1.
Found in complexes with one another: GADD45B, GTSE1.
Found in complexes with one another: GADD45G, GTSE1.
Found in complexes with one another: MDM2, TP53 [PMID 10766163, 11070080, 14681455, 14707283, 15210108, 18172499 and 3 more].
Found in complexes with one another: MDM2, TP63.
Found in complexes with one another: MDM2, TP73.
Found in complexes with one another: MDM4, TP53 [PMID 14681455, 14707283, 19521340, 23002429, 30689920].
Found in complexes with one another: MDM4, TP63.
Found in complexes with one another: MDM4, TP73.
Found in complexes with one another: HDAC1, MTA2 [PMID 9790534, 10444591, 11099047, 11102443, 11297506, 11756549 and 14 more].
Found in complexes with one another: HDAC1, SIN3A [PMID 9150133, 9150134, 9150135, 9150137, 9620804, 9651585 and 28 more].
Found in complexes with one another: CCNG1, PPP2CA.

Genes (53): AKT1, AKT2, AKT3, ATM, ATR, CCNA2, CCNB1, CCNE1, CCNG1, CDC25C, CDK1, CDK2, CDKN1A, CDKN2A, CDKN2D, CHEK2, EP300, GADD45A, GADD45B, GADD45G, GTSE1, HDAC1, HMGB1, MDM2, MDM4, MTA2, PDPK1, PIK3C2A, PIK3C2B, PIK3C2G, PIK3C3, PIK3CA, PIK3CB, PIK3CD, PIK3CG, PIK3R1, PIK3R2, PIK3R3, PIK3R5, PML, PPP2CA, PTEN, SFN, SIN3A, SIRT1, SUMO1, SUMO2, SUMO3, TP53, TP63, TP73, TPTE, WRN
Small molecules (2): 1-phosphatidyl-1D-myo-inositol 3,4,5-trisphosphate; 1-phosphatidyl-1D-myo-inositol 4,5-bisphosphate

Pathway: p53 pathway